# solute carrier family 40 (iron-regulated transporter), member 1
KEGG ortholog K14685
Symbol: SLC40A1, FPN1

## Pathways
* Hormone signaling (map04081)
* Ferroptosis (map04216)
* Mineral absorption (map04978)

## Diseases
* Hemochromatosis (H00211)

## Functional classification
* KEGG Orthology (KO) > Brite Hierarchies > Protein families: signaling and cellular processes > Transporters
* Transporters > Solute carrier family (SLC) > SLC40: Basolateral iron transporter

## Genes in model organisms
* Homo sapiens (human): SLC40A1
* Mus musculus (house mouse): Slc40a1
* Caenorhabditis elegans (nematode): fpn-1.1
* Arabidopsis thaliana (thale cress): IREG1, IREG2
* Rattus norvegicus (rat): Slc40a1
* Danio rerio (zebrafish): si:ch211-254p10.2, slc40a1
* Oryza sativa japonica (Japanese rice): 4341302

## Cross-references
* GO: 0005381
* TC: 2.A.100.1

## References
* McKie AT et al. A novel duodenal iron-regulated transporter, IREG1, implicated in the basolateral transfer of iron to the circulation. Mol Cell 5:299-309 (2000) doi:10.1016/S1097-2765(00)80425-6
